Reaction: alpha-D-ribose 1-phosphate (MNXM1103205) + H(+) (MNXM1) + ADP (MNXM40333) = D-ribose (MNXM1108051) + ATP (MNXM3)
Mass and charge balanced.

The same reaction in each source database:
- SABIO-RK: ATP + D-Ribose = ADP + D-Ribose 1-phosphate

Names: ketohexokinase
EC numbers: 2.7.1.3 (ketohexokinase)
Source identifiers: SABIO-RK 12232
MetaNetX MNXR131176
